Reactions and enzymes of one metabolic pathway
- 6-deoxyerythronolide-B synthase (EC 2.3.1.94): propanoyl-CoA + 6 (2S)-methylmalonyl-CoA + 6 NADPH + 6 H+ = 6-deoxyerythronolide B + 7 CoA + 6 CO2 + H2O + 6 NADP+
   note: EryA MegA   multi-step reaction; natural substrates, multi-step reaction
   ids: KEGG R00918; MetaCyc ERYTHRONOLIDE-SYNTHASE-RXN; BRENDA BR44097
- 3-alpha-mycarosylerythronolide B desosaminyl transferase (EC 2.4.1.278): dTDP-D-desosamine + 3-alpha-L-mycarosylerythronolide B = dTDP + erythromycin D
   note: desosaminyltransferase, EryCIII+EryCII, MegCIII+MegCII; natural substrates
   ids: KEGG R05531; MetaCyc RXN-12808; BRENDA BR49893
- erythronolide mycarosyltransferase (EC 2.4.1.328): dTDP-beta-L-mycarose + erythronolide B = dTDP + 3-alpha-L-mycarosylerythronolide B
   note: natural substrates
   ids: KEGG R05530; MetaCyc RXN-12933; BRENDA BR50870
- 6-deoxyerythronolide B hydroxylase (EC 1.14.15.35): 6-deoxyerythronolide B + 2 reduced ferredoxin [iron-sulfur] cluster + 2 H+ + O2 = erythronolide B + 2 oxidized ferredoxin [iron-sulfur] cluster + H2O
   note: natural substrates, generic, protein
   ids: KEGG R05270; MetaCyc RXN-12918; BRENDA BR50927
Gene names in square brackets are Swiss-Prot proteins with that EC number.

Pathway: erythromycin D biosynthesis (MetaCyc pathway; reactions matched in BKMS-react)